Pathway figure: TLR signal transduction
Paper: Exploiting viral sensing mediated by Toll-like receptors to design innovative vaccines. Rossella Sartorius, et al. NPJ Vaccines. 2021;6:127. PMC8553822, F2
Possible Homo sapiens genes, matched automatically to the figure's text: IRF7, IRAK1, PDC, TLR1, TLR2, TLR6, TLR10, TLR8, IRAK4, IRF1, TLR9, TLR7, IRF5, IRAK2, TRAF6, TLR4, TIRAP, MAL, MYD88, TAB2, TAB3, TAB1, RIPK1, IRF3, TLR3, TRAF3, TBK1, TANK
Possible Mus musculus genes, matched automatically to the figure's text: Tlr11, Tlr13, Irf7, Irak1, Pdc, Tlr1, Tlr2, Tlr6, Tlr8, Irak4, Irf1, Tlr9, Tlr7, Irf5, Irak2, Traf6, Tlr4, Tirap, Mal, Myd88, Tab2, Tab3, Tab1, Ripk1, Irf3, Tlr3, Traf3, Tbk1, Tank

Caption: Within myddosome, the C-terminal TIR domain of MyD88 interacts with TIR domains of TLRs and TIRAP/MAL (required for TLR2, TLR4, TLR7, and TLR9 signaling), whereas the N-terminal death domain (DD) recruits by homotypic interactions IRAK4, which in turn activates IRAK1 and IRAK2. These serine/threonine kinases promote both auto-phosphorylation and trans-phosphorylation of IRAK members with subsequent recruitment and activation of TRAF6, which plays as an E3 ubiquitin protein ligase. Together with E2 ubiquitin-conjugating enzymes Ubc13/Uev1A, TRAF6 promotes polyubiquitination and activation of TAK1 complex, consisting of TAK1, TAB1, TAB2, and TAB3. This leads to phosphorylation of IKK complex, composed of IKK-α, IKK-β, IKK-γ (NEMO) subunits, and consequently of IκBα, a NF-κB inhibitory protein. Phosphorylated IκBα is degraded by the proteasome, freeing NF-κB to translocate into the nucleus and activate the expression of pro-inflammatory cytokine genes. Simultaneously, TAK1 triggers the MAPK cascades, leading to the formation and activation of AP-1 transcription factor complex. IRAK complex and TRAF6 interact also with IRF5, resulting in phosphorylation and nuclear translocation of IRF5, which binds ISRE motifs into the promoter regions of IFN-inducible cytokine genes. TLR7, TLR8, and TLR9 signaling induces also type I IFN (IFN-α and IFN-β) production in a MyD88-dependent manner through nuclear translocation of IRF7 (in pDCs), a key transcription factor for IFN-α induction, and IRF1 (in cDCs), culminating into IFN-β expression. In macrophages and cDCs, downstream of dimerized TLR3 and TLR4, the MyD88-independent/TRIF-dependent pathway leads to the expression of IFN and ISGs through recruitment of TRAM, TRIF, and TRAF3. On endosomes, the bridging factor TRAM interacts with the dimerized TLR4 and TRIF to drive TBK1 activation through TRAF3 (TRAF3–TBK1–IKKε axis), resulting in IRF3 phosphorylation and dimerization. TRIF interacts also with TRAF6 and RIPK1 to activate NF-κB and MAPKs through TAK1 complex, and consequently AP-1. Subsequent nuclear translocation of activated transcription factors IRF3, NF-κB, and AP-1 leads to expression of type I IFNs, ISGs, and pro-inflammatory cytokines. Activation of constitutively expressed IRF3 together with type I IFNs promotes activation of IRF7, through the JAK-STAT pathway, enhancing expression of type I and III IFNs. Created with BioRender.com.
